Spliceosome Factor EFTUD2 Promotes IFN Anti-HBV Effect through mRNA Splicing
The Spliceosome Factor EFTUD2 Promotes IFN Anti-HBV Effect through mRNA Splicing. Pingping Hu, et al. Mediators Inflamm. 2023;2023:2546278. PMC10313468, F7

A proposed model for EFTUD2 in IFN-induced anti-HBV effect. The binding of IFN-α to type I IFN receptor activates the JAK-STAT pathway, ISRE transcription is initiated through signal transduction, and ISG expression is induced. EFTUD2 exerts its anti-HBV action through differential splicing of some ISGs, including Mx1, OAS1, and PKR. Furthermore, these antiviral proteins provide direct antiviral effects at various stages of the HBV life cycle.

Possible Homo sapiens genes, matched automatically to the figure's text: RBM15, MIXL1, IFNA1, EIF2AK2, MX1, EFTUD2, MXI1
